Working model
Eph signaling controls mitotic spindle orientation and cell proliferation in neuroepithelial cells. Maribel Franco, et al. J Cell Biol. 2019 Apr 1;218(4):1200-1217. PMC6446852, F9

Working model. Two optic lobe neuroepithelial cells are represented in which the subapical region (SA) appears in green, the AJs in red, and the basolateral region (BL) in blue. Reverse Eph signaling at the level of the SA would be relevant for aPKC activation, and in turn, this would be key to fully activate P-myosin II (Sqh in Drosophila), which impinges on mitotic spindle orientation by contributing to the correct cortical localization of Cno, Dlg1, and Mud during mitosis. Forward Eph signaling would activate Rho-Rok signaling, which in turn would have two effects: (1) phosphorylate and activate myosin II (Sqh) and (2) keep the PI3K–Akt1 signaling pathway inhibited.
